Caption: Schematic illustration of redox events during light-inducible reaction in photosynthetic leaves of A. thaliana. Plants sense light with the pigments of the photosynthetic electron transport chain (ETC) in the chloroplast or with photoreceptors. Chloroplasts generate stromules in response to the changes in the internal chloroplast redox status in a pathway regulated by the chloroplast NADPH-dependent thioredoxin reductase, NTRC. Stromules deliver H2O2 directly to the nucleus bypassing the cytosol. Chloroplast-sourced H2O2 in the nucleus may act as a signal to induce gene expression, which facilitates the acclimation of cells to high light intensities [,,]. Abbreviations: 2CP—2-Cys peroxiredoxin; Myo—myosin; FTR—(Fd)-dependent Trx reductase; DBMIB—2,5-dibromo-6-isopropyl-3-methyl-1,4-benzoquinone; FD—ferredoxin; Trx—thioredoxins; DCMU—3-(3,4-dichlorophenyl)-1,1-dimethylurea; FNR—ferredoxin-NADP+ reductase; SHAM—salicylhydroxamic acid.
Paper: In Vivo Imaging with Genetically Encoded Redox Biosensors. Alexander I. Kostyuk, et al. Int J Mol Sci. 2020 Nov;21(21):8164. PMC7662651, Figure 4
Pathway figure: Redox events during light-inducible reaction in photosynthetic leaves of A
